OptFlux repository model iFF708: Transport, mitochondrial
Organism: an organism that the file does not name
58 reactions.

- phosphatidate [cytosol] <=> phosphatidate [mitochondria]. Transport of phosphatidate, mitochondrial, no gene assigned.
- acetate [mitochondria] <=> acetate [cytosol]. Transport of acetate, mitochondrial, no gene assigned.
- (R)-mevalonate [cytosol] <=> (R)-mevalonate [mitochondria]. Transport of (R)-mevalonate, mitochondrial, no gene assigned.
- CMP [mitochondria] <=> CMP [cytosol]. Transport of CMP, mitochondrial, no gene assigned.
- oxaloglutarate [cytosol] + 2-oxoglutarate [mitochondria] <=> oxaloglutarate [mitochondria] + 2-oxoglutarate [cytosol]. Mitochondrial 2-oxodicarboxylate carrier 2, no gene assigned.
- oxaloglutarate [cytosol] + 2-oxoglutarate [mitochondria] <=> oxaloglutarate [mitochondria] + 2-oxoglutarate [cytosol]. Mitochondrial 2-oxodicarboxylate carrier 1, no gene assigned.
- (S)-3-hydroxy-3-methylglutaryl-CoA [cytosol] <=> (S)-3-hydroxy-3-methylglutaryl-CoA [mitochondria]. Transport of (S)-3-hydroxy-3-methylglutaryl-CoA, mitochondrial, no gene assigned.
- L-proline [mitochondria] <=> L-proline [cytosol]. Transport of L-proline, mitochondrial, no gene assigned.
- dihydrofolate [cytosol] <=> dihydrofolate [mitochondria]. Transport of dihydrofolate, mitochondrial, no gene assigned.
- 5-phospho-alpha-D-ribose 1-diphosphate [cytosol] <=> 5-phospho-alpha-D-ribose 1-diphosphate [mitochondria]. Transport of 5-phospho-alpha-D-ribose 1-diphosphate, mitochondrial, no gene assigned.
- adenine [cytosol] <=> adenine [mitochondria]. Transport of adenine, mitochondrial, no gene assigned.
- pantetheine 4'-phosphate [cytosol] <=> pantetheine 4'-phosphate [mitochondria]. Transport of pantetheine 4'-phosphate, mitochondrial, no gene assigned.
- FMN [mitochondria] + FAD [cytosol] => FMN [cytosol] + FAD [mitochondria]. Mitochondrial FAD carrier protein FLX1, no gene assigned.
- O-acetylcarnitine [cytosol] + carnitinium [mitochondria] => carnitinium [cytosol] + O-acetylcarnitine [mitochondria]. Mitochondrial carnitine carrier, no gene assigned.
- isocitrate [mitochondria] + citrate [cytosol] <=> isocitrate [cytosol] + citrate [mitochondria]. Tricarboxylate transport protein, no gene assigned.
- phosphoenolpyruvate [mitochondria] + citrate [cytosol] <=> citrate [mitochondria] + phosphoenolpyruvate [cytosol]. Tricarboxylate transport protein, no gene assigned.
- malate [mitochondria] + citrate [cytosol] <=> malate [cytosol] + citrate [mitochondria]. Tricarboxylate transport protein, no gene assigned.
- malate [cytosol] + phosphate [mitochondria] <=> malate [mitochondria] + phosphate [cytosol]. Mitochondrial dicarboxylate transporter, no gene assigned.
- malate [cytosol] + succinate [mitochondria] <=> malate [mitochondria] + succinate [cytosol]. Mitochondrial dicarboxylate transporter, no gene assigned.
- fumarate [mitochondria] + succinate [cytosol] => fumarate [cytosol] + succinate [mitochondria]. Succinate/fumarate mitochondrial transporter, no gene assigned.
- succinate [cytosol] + phosphate [mitochondria] => phosphate [cytosol] + succinate [mitochondria]. Mitochondrial dicarboxylate transporter, no gene assigned.
- (2S)-2-isopropyl-3-oxosuccinate [mitochondria] <=> (2S)-2-isopropyl-3-oxosuccinate [cytosol]. Transport of 3-Carboxy-4-methyl-2-oxopentanoate, mitochondrial, no gene assigned.
- glycine [mitochondria] <=> glycine [cytosol]. Transport of glycine, mitochondrial, no gene assigned.
- riboflavin [cytosol] <=> riboflavin [mitochondria]. Transport of riboflavin, mitochondrial, no gene assigned.
- 3-isopropylmalate [mitochondria] <=> 3-isopropylmalate [cytosol]. Transport of 3-isopropylmalate, mitochondrial, no gene assigned.
- 5,10-methylenetetrahydrofolate [mitochondria] <=> 5,10-methylenetetrahydrofolate [cytosol]. Transport of 5,10-methylenetetrahydrofolate, mitochondrial, no gene assigned.
- L-glutamate [cytosol] + hydroxide [mitochondria] => glutamate [mitochondria]. Transport of glutamate, mitochondrial, no gene assigned.
- L-glutamate [cytosol] <=> glutamate [mitochondria] + H(+) [mitochondria]. Transport of glutamate, mitochondrial, no gene assigned.
- L-serine [mitochondria] <=> L-serine [cytosol]. Transport of L-serine, mitochondrial, no gene assigned.
- 3-methyl-2-oxobutanoate [cytosol] <=> 3-methyl-2-oxobutanoate [mitochondria]. Transport of (R)-2-oxoisovalerate, mitochondrial, no gene assigned.
- methane [cytosol] <=> methane [mitochondria]. Transport of methane, mitochondrial, no gene assigned.
- tetrahydrofolate [mitochondria] <=> tetrahydrofolate [cytosol]. Transport of tetrahydrofolate, mitochondrial, no gene assigned.
- ADP [cytosol] + ATP [mitochondria] + phosphate [cytosol] => ADP [mitochondria] + ATP [cytosol] + phosphate [mitochondria] + H(+) [mitochondria]. ADP, ATP carrier protein 2, no gene assigned.
- ethanol [cytosol] <=> ethanol [mitochondria]. Transport of ethanol, mitochondrial, no gene assigned.
- L-ornithine [cytosol] + H(+) [mitochondria] <=> L-ornithine [mitochondria]. Mitochondrial ornithine carrier protein, no gene assigned.
- dethiobiotin [cytosol] <=> dethiobiotin [mitochondria]. Transport of dethiobiotin, mitochondrial, no gene assigned.
- NH3 [cytosol] <=> NH3 [mitochondria]. Transport of NH3, mitochondrial, no gene assigned.
- (R)-lactate [cytosol] <=> (R)-lactate [mitochondria] + H(+) [mitochondria]. Transport of (R)-lactate, mitochondrial, no gene assigned.
- 2-isopropylmalate [cytosol] <=> 2-isopropylmalate [mitochondria]. Transport of 2-isopropylmalate, mitochondrial, no gene assigned.
- pyruvate [cytosol] <=> pyruvate [mitochondria] + H(+) [mitochondria]. Transport of pyruvate, mitochondrial, no gene assigned.
- malonate [cytosol] + phosphate [mitochondria] <=> malonate [mitochondria] + phosphate [cytosol]. Transport of malonate, mitochondrial, no gene assigned.
- phosphate [cytosol] <=> phosphate [mitochondria] + H(+) [mitochondria]. Mitochondrial phosphate carrier protein, no gene assigned.
- oxaloacetate [cytosol] <=> oxaloacetate [mitochondria] + H(+) [mitochondria]. Mitochondrial oxaloacetate transport protein, no gene assigned.
- ADP [cytosol] + ATP [mitochondria] + phosphate [cytosol] => ADP [mitochondria] + ATP [cytosol] + phosphate [mitochondria] + H(+) [mitochondria]. ADP,ATP carrier protein 1, no gene assigned.
- ADP [cytosol] + ATP [mitochondria] + phosphate [cytosol] => ADP [mitochondria] + ATP [cytosol] + phosphate [mitochondria] + H(+) [mitochondria]. ADP,ATP carrier protein 3, no gene assigned.
- S-adenosyl-L-homocysteine [cytosol] <=> S-adenosyl-L-homocysteine [mitochondria]. Transport of S-adenosyl-L-homocysteine, mitochondrial, no gene assigned.
- CO2 [cytosol] <=> CO2 [mitochondria]. Transport of CO2, mitochondrial, no gene assigned.
- sulfate [cytosol] => sulfate [mitochondria] + H(+) [mitochondria]. Transport of sulfate, mitochondrial, no gene assigned.
- quinolinate [cytosol] <=> quinolinate [mitochondria]. Transport of pyridine-2,3-dicarboxylate, mitochondrial, no gene assigned.
- L-threonine [mitochondria] <=> L-threonine [cytosol]. Transport of L-threonine, mitochondrial, no gene assigned.
- S-adenosyl-L-methionine [cytosol] <=> S-adenosyl-L-methionine [mitochondria]. Transport of S-adenosyl-L-methionine, mitochondrial, no gene assigned.
- 2-oxoadipate [mitochondria] => 2-oxoadipate [cytosol]. Transport of 2-oxoadipate, mitochondrial, no gene assigned.
- oxygen [cytosol] <=> oxygen [mitochondria]. Transport of O2, mitochondrial, no gene assigned.
- O-acetylcarnitine [cytosol] => O-acetylcarnitine [mitochondria]. Transport of O-acetylcarnitine, mitochondrial, no gene assigned.
- carnitinium [mitochondria] => carnitinium [cytosol]. Transport of carnitine, mitochondrial, no gene assigned.
- 2-acetolactate [cytosol] <=> 2-acetolactate [mitochondria]. Transport of 2-acetolactate, mitochondrial, no gene assigned.
- hydroxide [mitochondria] + phosphate [cytosol] <=> phosphate [mitochondria]. Mitochondrial phosphate carrier protein 2, no gene assigned.
- acetoacetate [cytosol] <=> acetoacetate [mitochondria]. Transport of acetoacetate, mitochondrial, no gene assigned.